C18orf54: innate immunity interactions
Curated in InnateDB. Organism: Homo sapiens.

C18orf54 interacts with LYL1 (physical association; C18orf54 dna). chromatin immunoprecipitation array, lymphocyte, chronic myeloid leukemia cell line, PMID 18160048